Conservation of epithelial-to-mesenchymal transition process in neural crest cells and metastatic cancer
Conservation of epithelial-to-mesenchymal transition process in neural crest cells and metastatic cancer. April Zhang, et al. Cells Tissues Organs. ;210(3):151-172. PMC8387394, F2

The Receptor Tyrosine Kinase (RTK) and BMP/TGFβ signaling pathways involved in NCC development and MC progression. The RTK signaling pathway is involved in EMT during (A) NCC and (B) MC development. Both systems share similar signaling ligands and downstream transcription factors, including STAT3, HIF-1α, LIF, PAX7, E2F2, AP2α, and SNAIL2. However, the receptor-coupled factors and intracellular cascades are less well known in NCC development compared to MC. The BMP/TGFb signaling pathway is involved in EMT during (C) NCC and (D) MC development. Both systems share similar signaling ligands and downstream transcription factors, including ZEB1, SLUG, SNAIL1, STAT3, SMAD1, SMAD2, cMYC, and LEF1.

Text mining of the figure suggests these Homo sapiens genes: KRT14, PAX7, JAK1, E2F2, BMP2, BMP4, EGF, HOXA1, AXIN2, FGF2, STAT3, LIF, EPHB3, SHH, HES1, FOXQ1, ZEB1, MMP7, MMP13, LEF1, MSX2, MSX1, SOX9, HAND2, CBX8, HOXB1, HAS2, PDGFRA, SMAD2, CTNNB1, WNT3A, NODAL, PTX3, FOXD3, RUNX2, HMGA2, HMGA1, PAX3, POSTN, GATA3, TRPM7, IGF1R, IGF2, GRB2, IRS1, EGFR, PTEN, SASH1, RAC1, RHO, MTOR, ERBB2, TGFBR1, SMAD3, PDGFRB, SMAD7, ZEB2, TGFBR2, CD44, MDM2, UBAP2L, EEF2K, MMP2, MMP9, BAMBI
